MNXR120973: reaction in the MetaNetX namespace

Reaction: tripyrrole (MNXM1105102) + Fe(3+) (MNXM1370984) + hematinate (MNXM167895) + a reduced two electron carrier (MNXM36) + 2 CO (MNXM726637) = heme b (MNXM249) + H2O2 (MNXM732620) + 2 O2 (MNXM735438) + Acceptor (MNXM8975)
Not balanced or not checked.

The same reaction in each source database:
- MetaCyc RXN-17522: protoheme + hydrogen peroxide + 2 dioxygen + 2 H+ + an oxidized electron carrier => hematinate + tripyrrole + 2 carbon monoxide + Fe3+ + a reduced two electron carrier
